Prazosin
Mesocricetus auratus, Comparative Toxicogenomics Database, MeSH D011224

Prazosin binds to protein:
- ADRA1B (PMID 9614205)
